Tetrahydrofolate interconversion in Moorella thermoacetica (strain ATCC 39073 / JCM 9320)

Class: One-carbon metabolism

Member: Formate--tetrahydrofolate ligase, gene fhs (Moth_0109), UniProt Q2RM91, EC 6.3.4.3
  (6S)-5,6,7,8-tetrahydrofolate + formate + ATP = (6R)-10-formyltetrahydrofolate + ADP + phosphate [RHEA:20221]
  Evidence for the pathway: by sequence model
Member: Bifunctional protein FolD, gene folD (Moth_1516), UniProt Q2RIB4, EC 1.5.1.5, 3.5.4.9
  (6R)-5,10-methylene-5,6,7,8-tetrahydrofolate + NADP(+) = (6R)-5,10-methenyltetrahydrofolate + NADPH [RHEA:22812]
  (6R)-5,10-methenyltetrahydrofolate + H2O = (6R)-10-formyltetrahydrofolate + H(+) [RHEA:23700]
  Evidence for the pathway: by sequence model
Member: Serine hydroxymethyltransferase, gene glyA (Moth_2390), UniProt Q2RFW7, EC 2.1.2.1
  (6R)-5,10-methylene-5,6,7,8-tetrahydrofolate + glycine + H2O = (6S)-5,6,7,8-tetrahydrofolate + L-serine [RHEA:15481]
  Cofactors: pyridoxal 5'-phosphate
  Location: Cytoplasm
  Function: Catalyzes the reversible interconversion of serine and glycine with tetrahydrofolate (THF) serving as the one-carbon carrier. This reaction serves as the major source of one-carbon groups required for the biosynthesis of purines, thymidylate, methionine, and other important biomolecules. Also exhibits THF-independent aldolase activity toward beta-hydroxyamino acids, producing glycine and aldehydes, via a retro-aldol mechanism.
  Evidence for the pathway: by sequence model
